Organism: Homo sapiens

Regulation collected from pathway and interaction resources:
1. AR (Androgen receptor) regulates transcription of [this gene product] [HTRIdb; PMID 20610535]
2. E2F4 (Transcription factor E2F4) regulates transcription of [this gene product] [HTRIdb; PMID 17531812]

Intercellular roles and location: cell surface, extracellular, intracellular, plasma membrane transmembrane, receptor, transmembrane

Target: TM4SF4
Identifier: P48230
Protein name: Transmembrane 4 L6 family member 4